PRRC2A (Homo sapiens): relations recorded in PhosphoSitePlus

PRRC2A has its phosphorylation controlled by CDK2 [PMID 18847512, 20068231, 21712546, 23312004, 24719451, 25159151 and 1 more].